Organism: Homo sapiens

Steps (the source gives no order; links and order are inferred where one step's product is used by another):

Step 1. Complex assembly
Equation: CD40 [plasma membrane] + CD40L (CD40LG) [extracellular region] → CD40/CD40L
Where:
  CD40/CD40L = complex of CD40, CD40L (CD40LG)
Leads to: step 2

Step 2. Complex assembly
Equation: TRAF6 + CD40/CD40L + TRAF3 → CD40/CD40L/TRAF3/TRAF6
Where:
  CD40/CD40L/TRAF3/TRAF6 = complex of TRAF3, TRAF6, CD40, CD40L (CD40LG)
Leads to: step 3, step 5

Step 3.
Equation: MEKK1 (MAP3K1) → MEKK1 (MAP3K1) {active}
Enzyme or catalyst: CD40/CD40L/TRAF3/TRAF6
Leads to: step 4, protein ubiquitination

Step 4.
Equation: NF-kappa-B activators → NF-kappa-B activators {active}
Enzyme or catalyst: MEKK1 (MAP3K1) {active}
Leads to: protein ubiquitination

Step 5.
Equation: NIK (MAP4K4) → NIK (MAP4K4) {active}
Enzyme or catalyst: CD40/CD40L/TRAF3/TRAF6
Leads to: step 6

Step 6.
Equation: NF-kappa-B activators → NF-kappa-B activators {active}
Enzyme or catalyst: NIK (MAP4K4) {active}
Leads to: protein ubiquitination

Genes (7): CD40, CD40LG, MAP3K1, MAP4K4, TNFAIP3, TRAF3, TRAF6

Pathway: cd40l signaling pathway
BioCarta (as imported by the Pathway Interaction Database) cd40pathway

Outcomes:
- protein ubiquitination: inhibitors (-): TNFAIP3
- protein ubiquitination: positive regulators: NF-kappa-B activators {active}